SynGO synapse annotation of Rnf34
GO-CAM causal activity model. Organism: Rattus norvegicus.
Rationale: Figure 7: immunofluorescence imaging of 21DIV cultured hippocampal neurons showed RNF34 co-localization with inhibitory synapse marker proteins GABA-A-gamma2 and GAD. Figure 8: immunogold EM of rat brain cerebellum showed RNF34 localization to both pre- and post-synapses of GABAergic synapses. Postsynaptic localization was observed at or adjacent to the postsynaptic specialization. Presynaptic localization appeared both at the active zone and further from the active zone / plasma membrane. "The EM immunogold data are consistent with the notion that RNF34 is localized at synapses (pre- and post-synaptically), nonsynaptic membranes, and cytoplasm, probably at cytoplasmic organelles such as endosomes. Thus, the immunofluorescence and immunogold data show that although RNF34 is not exclusively localized at GABAergic synapses, the latter frequently show the presence of RNF34. GABAAR clusters frequently have RNF34 associated with them.". Experimental description: Results, Figure 7 legend: "postembedding EM immunogold double-labeling of rat brain cerebellum" antibody: "rabbit (Rb) polyclonal antiserum to RNF34 (anti-RNF34) was generated after immunizing with a C-terminal peptide of the rat RNF34 protein (aa 368-381, CRQYVVRAVHVFKS). The antigenic peptide sequence is identical in human, rat, and mouse"

Annotated activities:
1. activity of Rnf34 [PMID 25193658]
   occurs in: presynapse (part of GABA-ergic synapse (part of hippocampal formation)) [PMID 25193658]

2. activity of Rnf34 [PMID 25193658]
   occurs in: presynapse (part of GABA-ergic synapse (part of cerebellum)) [PMID 25193658]

Gene products: Rnf34